Ahcyl1 (MGI:MGI:2385184)
GO-CAM causal activity model. Organism: Mus musculus.

Annotated activities:
- Ahcyl1 has enzyme regulator activity; causally upstream of or within regulation of mRNA 3'-end processing; input Papola [PMID 19224921]
- Ahcyl1 acts causally upstream of or within regulation of monoatomic anion transport [PMID 19033647]
- Ahcyl1 acts causally upstream of or within protein export from nucleus [PMID 19224921]
- Ahcyl1 acts causally upstream of or within obsolete regulation of monoatomic ion transmembrane transporter activity (input Slc4a4) [PMID 16769890]
- Ahcyl1 acts causally upstream of or within positive regulation of sodium ion transport [PMID 16769890]
- Ahcyl1 has protein binding; input Fip1l1 [PMID 19224921]
- Ahcyl1 has protein binding; input Papola [PMID 19224921]
- Ahcyl1 has protein binding; input Slc4a4; occurs in cerebellum [PMID 16769890]